Ortholog: protein phosphatase 1N
KEGG ortholog K19790
Symbol: PPM1N
EC: 3.1.3.16

[Functional classification]
- KEGG Orthology (KO) > Brite Hierarchies > Protein families: metabolism > Protein phosphatases and associated proteins
- Enzymes > 3. Hydrolases > 3.1  Acting on ester bonds > 3.1.3  Phosphoric-monoester hydrolases > 3.1.3.16  protein-serine/threonine phosphatase
- Protein phosphatases and associated proteins > Protein serine/threonine phosphatases > Mg2+- or Mn2+- dependent protein phosphatases (PPMs) > PPM1 phosphatases (PP2C)

[Genes in model organisms]
- Homo sapiens (human): PPM1N
- Mus musculus (house mouse): Ppm1n
- Rattus norvegicus (rat): Ppm1n

[Cross-references]
- GO: 0004722
